dihydroceramide,ferrocytochrome b5:oxygen oxidoreductase (4,5-dehydrogenating)
KEGG reaction R06519

Equation
Dihydroceramide + 2 Ferrocytochrome b5 + Oxygen + 2 H+ <=> N-Acylsphingosine + 2 Ferricytochrome b5 + 2 H2O

Compounds
  H2O (C00001, H2O)
  Oxygen (C00007, O2)
  H+ (C00080, H)
  N-Acylsphingosine (C00195, C19H36NO3R)
  Ferricytochrome b5 (C00996)
  Ferrocytochrome b5 (C00999)
  Dihydroceramide (C12126, C19H38NO3R)

Substrate-product pairs
  N-Acylsphingosine / Dihydroceramide (RC00824)

Pathways
  Sphingolipid metabolism (map00600)
  Metabolic pathways (map01100)

Modules
  Ceramide biosynthesis (M00094)
  Sphingosine biosynthesis (M00099)

Enzymes
  sphingolipid 4-desaturase (EC 1.14.19.17)

Orthologs
  sphingolipid 4-desaturase/C4-monooxygenase (DEGS, K04712): human DEGS2, DEGS1; Arabidopsis DES-1-LIKE

Cross-references
  RHEA: 46547
